HSD17B7P2 (Homo sapiens): relations recorded in Comparative Toxicogenomics Database
This database curates links between chemicals and genes. Its gene-to-gene pairs are inferred by rule, often only because both genes are linked to the same chemical, so the cited papers may not show a direct effect.

HSD17B7P2 has its state changed by AQP7 [PMID 11972053, 32406909]; AQP9 [PMID 11972053, 19341753, 32406909]; AS3MT [PMID 28537708, 32406909]; CTSL [PMID 23968587, 32406909]; GSTO1 [PMID 16930657, 32406909]; PNP [PMID 12928150, 19248796, 32406909]; SLCO1B1 [PMID 16479312, 32406909].
HSD17B7P2 is affected by (-)-epigallocatechin 3-gallate [PMID 22079256]; arsenite(3-) [PMID 32406909]; bisphenol A [PMID 30903817]; fipronil [PMID 28991164]; paracetamol [PMID 29067470]; potassium chromate [PMID 22079256]; sodium arsenite [PMID 34032870]; sunitinib [PMID 31533062]; zoledronic acid [PMID 24714768].
HSD17B7P2 is in a complex with G3BP1.